PIPOX (Homo sapiens): relations recorded in Recon X
These relations were computed from reaction records, so a cited paper may support only one of the underlying steps.

PIPOX catalyses a step that follows the step catalysed by ACADL [PMID 1047780, 8973539, 9469587, 9819701, 10407780, 10444331 and 2 more]; ACADM [PMID 1047780, 8973539, 9469587, 9819701, 10407780, 10444331 and 1 more]; ACADSB [PMID 1047780, 8973539, 9469587, 9819701, 10407780, 10444331 and 1 more]; ACOX1 [PMID 1047780, 8973539, 10407780, 10444331, 11135616, 11356167]; DMGDH [PMID 1123190, 6180732, 10444331, 10642506, 10767172]; ETFA [PMID 3170610, 7601336, 10444331]; ETFB [PMID 3170610, 7601336, 10444331]; MTHFD1 [PMID 10444331, 12937168]; MTHFD1L [PMID 10444331, 12937168]; SDHA [PMID 6945861, 10444331]; SDHB [PMID 6945861, 10444331]; SDHC [PMID 6945861, 10444331]; SDHD [PMID 6945861, 10444331].
PIPOX catalyses a step that precedes the step catalysed by ALAS1 [PMID 2095458, 2263504, 10444331, 10642506]; ALAS2 [PMID 2095458, 2263504, 10444331, 10642506]; AMT [PMID 10444331, 15355973]; BAAT [PMID 10642506, 11980911]; CAT [PMID 1999334, 8769411, 10642506, 10656833, 10666617, 10772957 and 6 more]; DLD [PMID 10444331, 15355973]; ENTPD1 [PMID 7592562, 10444331]; ENTPD3 [PMID 7592562, 10444331]; ENTPD8 [PMID 7592562, 10444331]; GCAT [PMID 2263504, 10444331, 10642506, 10712613]; GCSH [PMID 10444331, 15355973]; GLDC [PMID 10444331, 15355973]; GLYAT [PMID 657530, 3707752, 10079066, 10444331, 10642506, 10903396 and 1 more]; MTHFD1 [PMID 8218174, 10444331, 12937168]; MTHFD1L [PMID 8218174, 10444331, 12937168]; MTHFD2 [PMID 8218174, 10444331, 12937168]; SHMT2 [PMID 8505317, 8611185, 8999870, 9038835, 10444331, 10642506].
PIPOX controls consumption of (6S)-5,6,7,8-tetrahydrofolate(2-) [PMID 10444331]; FAD [PMID 10444331]; L-pipecolic acid [PMID 10772957]; sarcosine [PMID 10444331, 10642506].
PIPOX controls production of (6R)-5,10-methylenetetrahydrofolate(2-) [PMID 10444331]; 1-piperideine-6-carboxylate [PMID 10772957]; formaldehyde [PMID 10642506]; glycine [PMID 10444331, 10642506]; hydrogen peroxide [PMID 10642506, 10772957, 24043460].